Olfr1472 (MGI:MGI:3031306)
GO-CAM causal activity model. Organism: Mus musculus.

Annotated activities:
- Or5b117 acts causally upstream of or within sensory perception of smell [PMID 14611657]
- Or5b117 acts causally upstream of or within G protein-coupled receptor signaling pathway [PMID 14611657]
- Or5b117 has olfactory receptor activity [PMID 14611657]
Other statements:
- Or5b117 (located in membrane) [PMID 14611657]